MNXR178281: RXN-9029.c

Reaction: D-erythrose 4-phosphate = 3-dehydroshikimate
Not balanced or not checked.

The same reaction in each source database:
- ModelSEED rxn28417 (RXN-9029.c): D-Erythrose4-phosphate = 3-Dehydroshikimate
